lysine-specific demethylase PHF2
KEGG ortholog K19414
Symbol: PHF2, JHDM1E
EC: 1.14.11.-

[Functional classification]
- KEGG Orthology (KO) > Brite Hierarchies > Protein families: genetic information processing > Chromosome and associated proteins
- Chromosome and associated proteins > Eukaryotic type > Histone modification proteins > Histone demethylases

[Genes in model organisms]
- Homo sapiens (human): PHF2
- Mus musculus (house mouse): Phf2
- Rattus norvegicus (rat): Phf2
- Danio rerio (zebrafish): phf2

[References]
- Baba A et al. PKA-dependent regulation of the histone lysine demethylase complex PHF2-ARID5B. Nat Cell Biol 13:668-75 (2011) doi:10.1038/ncb2228
- Wen H et al. Recognition of histone H3K4 trimethylation by the plant homeodomain of PHF2 modulates histone demethylation. J Biol Chem 285:9322-6 (2010) doi:10.1074/jbc.C109.097667
